saiko-keishi-to
Rattus norvegicus, Comparative Toxicogenomics Database, MeSH C018142

Saiko-keishi-to results in increased expression of mRNA:
- Cyp2b1, Cyp2b2, Cyp2e1, Cyp3a23-3a1, Cyp4a1 (PMID 14607025)
